Automatic matches of the figure's words to Homo sapiens gene names (unchecked): IFNG, CXCL9, CXCR3

Caption: Schematic Model for Major Immune Escape-Initiating Domains and Immune Escape Points in Tumor-T Cell Interaction(A) Major immune escape points depicted in schematic model, highlighting tumor-T cell interaction at last stage of cancer-immunity cycle. Briefly, tumor cells express neoantigen as neoantigenic peptide-MHC and IFNγ receptor via antigen-presenting machinery (APM) and type I IFN (IFN1) pathway, respectively. Further, TGF-β levels in the tumor microenvironment determine macrophage polarization. Concurrently, activated macrophages (M1 type) in the proximity of tumor cells activate IFNγ-secreting NK cells, leading to IFNγ receptor activation on tumor cells. In response, tumor cells stimulate PD-L1 expression and CXCL9 chemokine secretion. The activated NK cells enrich mature DCs, which migrate to lymph nodes, activating and proliferating T cells with surface PD-1, CXCR3, and neoantigen-specific T cell receptors. The activated T cells migrate through the vascular system, extravasate, and infiltrate into the tumor microenvironment for tumor-T cell interaction. When neoantigenic peptide-MHC-TCR binding occurs, T cells secrete IFNγ and initiate tumor killing. However, when macrophages remain inactivate (M2 type), and NK cells are not activated, tumor-T cell interaction does not occur. Thus, appropriate immune responses (such as T cell-mediated tumor killing) require at least nine activated molecules in the cancer-immunity cycle, which only occurs with properly functioning APM and IFN1 pathways in neoantigen-containing tumor cells. Functional alterations in the APM and/or IFN1 pathway (i.e., immune escape initiating domains) result in immune evasion. Therefore, these nine molecules are regarded as major immune escape points (7 points in the boxes are measurable). (B) To obtain the evidence for an important role of immune escape initiating domains in determining the immune response, Gene Expression Omnibus database GSE93157 was used as an independent cohort. Normalized TICs or IRPs for patients within the cohort were plotted against ICB responses. ∗p<0.05, Student's t test. (C) For another line of evidence, the normalized TICs were plotted against the normalized IRPs. NR: no response; PR: partial response; PD: progressive disease.
Paper: Earlier-Phased Cancer Immunity Cycle Strongly Influences Cancer Immunity in Operable Never-Smoker Lung Adenocarcinoma. Hong Kwan Kim, et al. iScience. 2020 Aug 21;23(8):101386. PMC7426575, F5
Pathway figure: Schematic Model for Major Immune Escape-Initiating Domains and Immune Escape Points in Tumor-T Cell Interaction(A) Major immune escape points depicted in schematic model, highlighting tumor-T cell interaction at last stage of cancer-immunity cycle
